molybdopterin synthase
Rhea reaction RHEA:26333

Enzyme classification: EC 2.8.1.12, molybdopterin synthase
Equation: 2 [molybdopterin-synthase sulfur-carrier protein]-C-terminal-Gly-aminoethanethioate + cyclic pyranopterin phosphate + H2O = molybdopterin + 2 [molybdopterin-synthase sulfur-carrier protein]-C-terminal Gly-Gly + 2 H(+)
Left side:
- 2 x [molybdopterin-synthase sulfur-carrier protein]-C-terminal-Gly-aminoethanethioate: GENERIC:19907; reactive part C-terminal N-glycylaminoethanethioate residue (CHEBI:232372)
- cyclic pyranopterin phosphate [precursor Z(1−)]: CHEBI:59648; formula C10H11N5O7P, charge -1; SMILES Nc1nc2c(c(=O)[nH]1)NC1C(=O)C3OP(=O)([O-])OCC3OC1N2
- H2O [water]: CHEBI:15377; formula H2O, charge 0; SMILES O
Right side:
- molybdopterin [molybdopterin(3−)]: CHEBI:58698; formula C10H11N5O6PS2, charge -3; SMILES Nc1nc2c(c(=O)[nH]1)N[C@H]1C(S)=C([S-])[C@@H](COP(=O)([O-])[O-])O[C@H]1N2
- 2 x [molybdopterin-synthase sulfur-carrier protein]-C-terminal Gly-Gly: GENERIC:12202; reactive part C-terminal Gly-Gly residue (CHEBI:90778)
- 2 x H(+) [hydron]: CHEBI:15378; formula H, charge 1; SMILES [H+]
Reaction SMILES (left to right): *NCC(=O)NCC(=O)[S-].*NCC(=O)NCC(=O)[S-].NC1=NC2=C(NC3C(=O)C4OP(=O)([O-])OCC4OC3N2)C(=O)N1.[H]O[H]>>[H][C@@]12NC3=C(N=C(N)NC3=O)N[C@]1([H])O[C@H](COP(=O)([O-])[O-])C([S-])=C2S.*NCC(=O)NCC(=O)[O-].*NCC(=O)NCC(=O)[O-].[H+].[H+]
Status: approved, chemically balanced.
Gene Ontology function: GO:0030366 molybdopterin synthase activity
Cross-references: EcoCyc RXN-8342; MetaCyc RXN-8342

Enzymes curated in Swiss-Prot (79 proteins, 76 organisms):
- Escherichia coli (strain K12): moaE, Molybdopterin synthase catalytic subunit (P30749; experimental; PMID:12571226)
- Homo sapiens (Human): MOCS2, Molybdopterin synthase catalytic subunit (O96007; physiological direction left-to-right; experimental; PMID:12732628, PMID:15073332, PMID:25709896)
- Staphylococcus aureus (strain N315): moaE, Molybdopterin synthase catalytic subunit (P65401; experimental; PMID:18092812)
- Aedes aegypti (Yellowfever mosquito) (Culex aegypti): Mocs2-1, Molybdopterin synthase catalytic subunit 1 (Q171H3; by sequence model); Mocs2-2, Molybdopterin synthase catalytic subunit 2 (Q1DGL6; by sequence model)
- Anopheles gambiae (African malaria mosquito): Mocs2, Molybdopterin synthase catalytic subunit (Q7QAD7; by sequence model)
- Aquifex aeolicus (strain VF5): moaE, Molybdopterin synthase catalytic subunit (O67928)
- Arabidopsis thaliana (Mouse-ear cress): MOCS2, Molybdopterin synthase catalytic subunit (O22827; by sequence model)
- Aspergillus clavatus (strain ATCC 1007 / CBS 513.65 / DSM 816 / NCTC 3887 / NRRL 1 / QM 1276 / 107): cnxH, Molybdopterin synthase catalytic subunit (A1CJM9; by sequence model)
- Aspergillus fischeri (strain ATCC 1020 / DSM 3700 / CBS 544.65 / FGSC A1164 / JCM 1740 / NRRL 181 / WB 181) (Neosartorya fischeri): cnxH, Molybdopterin synthase catalytic subunit (A1D7X4; by sequence model)
- Aspergillus fumigatus (strain ATCC MYA-4609 / CBS 101355 / FGSC A1100 / Af293) (Neosartorya fumigata): cnxH, Molybdopterin synthase catalytic subunit (Q4WWW9; by sequence model)
- Aspergillus fumigatus (strain CBS 144.89 / FGSC A1163 / CEA10) (Neosartorya fumigata): cnxH, Molybdopterin synthase catalytic subunit (B0XYQ4; by sequence model)
- Aspergillus nidulans (strain FGSC A4 / ATCC 38163 / CBS 112.46 / NRRL 194 / M139) (Emericella nidulans): cnxH, Molybdopterin synthase catalytic subunit (Q9Y8C1; by sequence model)
- Aspergillus niger (strain ATCC MYA-4892 / CBS 513.88 / FGSC A1513): cnxH, Molybdopterin synthase catalytic subunit (A2QF55; by sequence model)
- Aspergillus oryzae (strain ATCC 42149 / RIB 40) (Yellow koji mold): cnxH, Molybdopterin synthase catalytic subunit (Q2U4W2; by sequence model)
- Bacillus subtilis (strain 168): moaE, Molybdopterin synthase catalytic subunit (O31705)
- Bos taurus (Bovine): MOCS2, Molybdopterin synthase catalytic subunit (A4FUY7; physiological direction left-to-right; by similarity)
- Brucella melitensis biotype 1 (strain ATCC 23456 / CCUG 17765 / NCTC 10094 / 16M): moaE, Molybdopterin synthase catalytic subunit (P65396)
- Brucella suis biovar 1 (strain 1330): moaE, Molybdopterin synthase catalytic subunit (P65397)
- Caulobacter vibrioides (strain ATCC 19089 / CIP 103742 / CB 15) (Caulobacter crescentus): moaE, Molybdopterin synthase catalytic subunit (Q9AC50)
- Cereibacter sphaeroides (strain ATCC 17023 / DSM 158 / JCM 6121 / CCUG 31486 / LMG 2827 / NBRC 12203 / NCIMB 8253 / ATH 2.4.1.) (Rhodobacter sphaeroides): moaE, Molybdopterin synthase catalytic subunit (Q53091)
- Coccidioides immitis (strain RS) (Valley fever fungus): cnxH, Molybdopterin synthase catalytic subunit (Q1DQS9; by sequence model)
- Culex quinquefasciatus (Southern house mosquito) (Culex pungens): Mocs2, Molybdopterin synthase catalytic subunit (B0X1V5; by sequence model)
- Dictyostelium discoideum (Social amoeba): mocs2l, Molybdopterin synthase catalytic subunit (Q86HF4; by sequence model)
- Drosophila ananassae (Fruit fly): Mocs2B, Molybdopterin synthase catalytic subunit (B3M268; by sequence model)
- Drosophila erecta (Fruit fly): Mocs2B, Molybdopterin synthase catalytic subunit (B3P6R5; by sequence model)
- Drosophila grimshawi (Hawaiian fruit fly) (Idiomyia grimshawi): Mocs2B, Molybdopterin synthase catalytic subunit (B4JHP4; by sequence model)
- Drosophila melanogaster (Fruit fly): Mocs2B, Molybdopterin synthase catalytic subunit (Q9VBX2; by sequence model)
- Drosophila mojavensis (Fruit fly): Mocs2B, Molybdopterin synthase catalytic subunit (B4KBH3; by sequence model)
- Drosophila persimilis (Fruit fly): Mocs2B, Molybdopterin synthase catalytic subunit (B4GE20; by sequence model)
- Drosophila pseudoobscura pseudoobscura (Fruit fly): Mocs2B, Molybdopterin synthase catalytic subunit (Q297G3; by sequence model)
- Drosophila sechellia (Fruit fly): Mocs2B, Molybdopterin synthase catalytic subunit (B4IJG7; by sequence model)
- Drosophila simulans (Fruit fly): Mocs2B, Molybdopterin synthase catalytic subunit (B4QUC0; by sequence model)
- Drosophila virilis (Fruit fly): Mocs2B, Molybdopterin synthase catalytic subunit (B4LVP8; by sequence model)
- Drosophila willistoni (Fruit fly): Mocs2B, Molybdopterin synthase catalytic subunit (B4NJW0; by sequence model)
- Drosophila yakuba (Fruit fly): Mocs2B, Molybdopterin synthase catalytic subunit (B4PUD1; by sequence model)
- Haemophilus ducreyi (strain 35000HP / ATCC 700724): moaE, Molybdopterin synthase catalytic subunit (Q7VLN4)
- Haemophilus influenzae (strain ATCC 51907 / DSM 11121 / KW20 / Rd): moaE, Molybdopterin synthase catalytic subunit (P45308)
- Halalkalibacterium halodurans (strain ATCC BAA-125 / DSM 18197 / FERM 7344 / JCM 9153 / C-125) (Bacillus halodurans): moaE, Molybdopterin synthase catalytic subunit (Q9K8I7)
- Helicobacter pylori (strain ATCC 700392 / 26695) (Campylobacter pylori): moaE, Molybdopterin synthase catalytic subunit (P56422)
- Helicobacter pylori (strain J99 / ATCC 700824) (Campylobacter pylori J99): moaE, Molybdopterin synthase catalytic subunit (Q9ZL44)
- Histoplasma mississippiense (Darling's disease fungus): cnxH, Molybdopterin synthase catalytic subunit (A6R104; by sequence model)
- Mesorhizobium japonicum (strain LMG 29417 / CECT 9101 / MAFF 303099) (Mesorhizobium loti (strain MAFF 303099)): moaE, Molybdopterin synthase catalytic subunit (Q984P0)
- Mus musculus (Mouse): Mocs2, Molybdopterin synthase catalytic subunit (Q9Z223; physiological direction left-to-right; by similarity)
- Mycobacterium tuberculosis (strain ATCC 25618 / H37Rv): moaE2, Molybdopterin synthase catalytic subunit 2 (P9WJR1); moaE1, Molybdopterin synthase catalytic subunit 1 (P9WJR3)
- Mycobacterium tuberculosis (strain CDC 1551 / Oshkosh): moaE2, Molybdopterin synthase catalytic subunit 2 (P9WJR0); moaE1, Molybdopterin synthase catalytic subunit 1 (P9WJR2)
- Neurospora crassa (strain ATCC 24698 / 74-OR23-1A / CBS 708.71 / DSM 1257 / FGSC 987): nit-8, Molybdopterin synthase catalytic subunit (Q7SEW2; by sequence model)
- Nostoc sp. (strain PCC 7120 / SAG 25.82 / UTEX 2576): moaE, Molybdopterin synthase catalytic subunit (Q8YWH5)
- Ogataea parapolymorpha (strain ATCC 26012 / BCRC 20466 / JCM 22074 / NRRL Y-7560 / DL-1) (Yeast) (Hansenula polymorpha): CNX6, Molybdopterin synthase catalytic subunit (W1QGQ0; by similarity)
- Oryza sativa subsp. indica (Rice): MOCS2, Molybdopterin synthase catalytic subunit (A2X0R4; by sequence model)
- Oryza sativa subsp. japonica (Rice): MOCS2, Molybdopterin synthase catalytic subunit (Q6Z2X3; by sequence model)
- Parastagonospora nodorum (strain SN15 / ATCC MYA-4574 / FGSC 10173) (Glume blotch fungus) (Phaeosphaeria nodorum): cnxH, Molybdopterin synthase catalytic subunit (Q0V713; by sequence model)
- Pasteurella multocida (strain Pm70): moaE, Molybdopterin synthase catalytic subunit (Q9CN24)
- Pongo abelii (Sumatran orangutan) (Pongo pygmaeus abelii): MOCS2, Molybdopterin synthase catalytic subunit (Q5RA61; physiological direction left-to-right; by similarity)
- Pseudomonas aeruginosa (strain ATCC 15692 / DSM 22644 / CIP 104116 / JCM 14847 / LMG 12228 / 1C / PRS 101 / PAO1): moaE, Molybdopterin synthase catalytic subunit (Q9HX97)
- Pyrenophora tritici-repentis (strain Pt-1C-BFP) (Wheat tan spot fungus) (Drechslera tritici-repentis): cnxH, Molybdopterin synthase catalytic subunit (B2WBW4; by sequence model)
- Pyricularia oryzae (strain 70-15 / ATCC MYA-4617 / FGSC 8958) (Rice blast fungus) (Magnaporthe oryzae): cnxH, Molybdopterin synthase catalytic subunit (Q2KF83; by sequence model)
- Pyrococcus abyssi (strain GE5 / Orsay): moaE, Molybdopterin synthase catalytic subunit (Q9V2A7)
- Ralstonia nicotianae (strain ATCC BAA-1114 / GMI1000) (Ralstonia solanacearum): moaE, Molybdopterin synthase catalytic subunit (Q8XZR3)
- Rattus norvegicus (Rat): Mocs2, Molybdopterin synthase catalytic subunit (Q6AY59; physiological direction left-to-right; by similarity)
- Rhizobium meliloti (strain 1021) (Ensifer meliloti) (Sinorhizobium meliloti): moaE, Molybdopterin synthase catalytic subunit (Q92QX5)
- Salmonella typhi: moaE, Molybdopterin synthase catalytic subunit (P65399)
- Salmonella typhimurium (strain LT2 / SGSC1412 / ATCC 700720): moaE, Molybdopterin synthase catalytic subunit (P65398)
- Sclerotinia sclerotiorum (strain ATCC 18683 / 1980 / Ss-1) (White mold) (Whetzelinia sclerotiorum): cnxH, Molybdopterin synthase catalytic subunit (A7EVF4; by sequence model)
- Staphylococcus aureus (strain COL): moaE, Molybdopterin synthase catalytic subunit (Q5HDT6)
- Staphylococcus aureus (strain MRSA252): moaE, Molybdopterin synthase catalytic subunit (Q6GEG3)
- Staphylococcus aureus (strain MSSA476): moaE, Molybdopterin synthase catalytic subunit (Q6G751)
- Staphylococcus aureus (strain MW2): moaE, Molybdopterin synthase catalytic subunit (Q8NVA3)
- Staphylococcus aureus (strain Mu50 / ATCC 700699): moaE, Molybdopterin synthase catalytic subunit (P65400)
- Staphylococcus carnosus (strain TM300): moaE, Molybdopterin synthase catalytic subunit (Q9ZIM9)
- Staphylococcus epidermidis (strain ATCC 12228 / FDA PCI 1200): moaE, Molybdopterin synthase catalytic subunit (Q8CNE3)
- Staphylococcus epidermidis (strain ATCC 35984 / DSM 28319 / BCRC 17069 / CCUG 31568 / BM 3577 / RP62A): moaE, Molybdopterin synthase catalytic subunit (Q5HLX8)
- Synechococcus elongatus (strain ATCC 33912 / PCC 7942 / FACHB-805) (Anacystis nidulans R2): moaE, Molybdopterin synthase catalytic subunit (Q56210)
- Taeniopygia guttata (Zebra finch) (Poephila guttata): MOCS2, Molybdopterin synthase catalytic subunit (B5FXU9; by sequence model)
- Thermoplasma volcanium (strain ATCC 51530 / DSM 4299 / JCM 9571 / NBRC 15438 / GSS1): moaE, Molybdopterin synthase catalytic subunit (Q97CL5)
- Vibrio cholerae serotype O1 (strain ATCC 39315 / El Tor Inaba N16961): moaE, Molybdopterin synthase catalytic subunit (Q9KT77)
- Yersinia pestis: moaE, Molybdopterin synthase catalytic subunit (Q8ZGW2)

Literature: PMID:14761975, PMID:15073332, PMID:7836363, PMID:12732628, PMID:12571226, PMID:11135669, PMID:12571227, PMID:18092812
